Organism: Homo sapiens

Ligands in cell-cell communication lists:
- GNAS (Protein ALEX): listed by NicheNet v2

Receptor: ADCY2
Protein name: Adenylate cyclase type 2